SynGO synapse annotation of Map1b
Organism: Mus musculus
Type: Gene Ontology causal activity model
Rationale: Figure 3, 4: confocal imaging of 21DIV hippocampal MAP1B+/+ and MAP1B-/- neurons showed the knockout abolished the maturation of dendritic spines (lower density, longer filepodia, reduced mushroom spines). authors conclude: "Taken together, these results indicate a new and important role for MAP1B in the formation and maturation of dendritic spines, possibly through the regulation of the actin cytoskeleton.". Experimental description: M&M: "Cultures of dissociated hippocampal pyramidal cells from wild type (WT) and MAP1B knock-out (KO) mouse embryonic brains were prepared as previously described"
Gene products: Map1b

Annotated activities:
1. activity of Map1b [cell-based assay, confocal microscopy, knockout: PMID 21984824]
   part of: regulation of postsynapse assembly (occurs in glutamatergic synapse (part of hippocampal formation)) [PMID 21984824]